ZNF326: innate immunity interactions
Curated in InnateDB. Organism: Homo sapiens.

BMI1 physically associates with ZNF326 (physical association). coimmunoprecipitation, epithelial cell, prostate gland, PMID 24457600
EEB physically associates with ZNF326 (physical association). anti bait coimmunoprecipitation, epithelial cell, prostate gland, PMID 24457600
RNF2 (RING1B) physically associates with ZNF326 (physical association). anti bait coimmunoprecipitation, epithelial cell, prostate gland, PMID 24457600